Organism: Leptothrix cholodnii (strain ATCC 51168 / LMG 8142 / SP-6) (Leptothrix discophora (strain SP-6))

Sub-pathway: L-isoleucine from 2-oxobutanoate
Step 2 of 4: Ketol-acid reductoisomerase (NADP(+)), gene ilvC (Lcho_2891), UniProt B1XYB1, EC 1.1.1.86
  (2R)-2,3-dihydroxy-3-methylbutanoate + NADP(+) = (2S)-2-acetolactate + NADPH + H(+) [RHEA:22068]
  (2R,3R)-2,3-dihydroxy-3-methylpentanoate + NADP(+) = (S)-2-ethyl-2-hydroxy-3-oxobutanoate + NADPH + H(+) [RHEA:13493]
  Cofactors: Mg(2+)
  Evidence for the pathway: by sequence model
Step 3 of 4: Dihydroxy-acid dehydratase, gene ilvD (Lcho_1490), UniProt B1Y816, EC 4.2.1.9
  (2R)-2,3-dihydroxy-3-methylbutanoate => 3-methyl-2-oxobutanoate + H2O [RHEA:24809]
  (2R,3R)-2,3-dihydroxy-3-methylpentanoate => (S)-3-methyl-2-oxopentanoate + H2O [RHEA:27694]
  Cofactors: [2Fe-2S] cluster, Mg(2+)
  Evidence for the pathway: by sequence model

Pathway: L-isoleucine biosynthesis (amino-acid biosynthesis) in Leptothrix cholodnii (strain ATCC 51168 / LMG 8142 / SP-6) (Leptothrix discophora (strain SP-6)).
